SEED subsystem: Restriction-Modification System

Restriction–modification (R–M) systems are common in bacteria and are generally believed to provide a barrier against foreign DNA and bacteriophages. In classical R–M systems, foreign DNA is cleaved, or restricted, by endonucleases. Host cell DNA avoids restriction through the methylation, or modification, of certain adenine or cytosine residues in the target sequence. Based on subunit composition, cofactor requirements, and position of the DNA cleavage site, R–M systems have been classified into four distinct groups, namely, type I, type II, type III and type IV.
The type I enzyme is a bifunctional, multisubunit complex containing products of the hsdR, hsdM and hsdS genes (host specificity for DNA). HsdS interacts with the target sequence as a component of the restriction and modification complexes. HsdS is composed of four domains: two variable target recognition domains (TRDs), a central-conserved domain, and a conserved C-terminus. The type I target sequence is asymmetric and composed of two half-sites: a 5' half-site, of 3–4 bp, and a 3' half-site, of 4–5 bp, separated by a non-specific spacer of 6–8 bp. In the HsdS subunit, each TRD recognizes one half-site while the conserved domains are thought to interact with the HsdR and HsdM proteins in the complex.

========VARIANTS:=================================

1.0 - Type I restriction-modification system;

2.0 - Type III restriction-modification system;

3.0 - Type I + Type III restriction-modification system;

x after dot - stands for missing genes in any of variants

Literature:
Diversity within the Campylobacter jejuni type I restriction-modification loci. Miller WG Microbiology (Reading, England) 2005 Feb, PMID 15699185